Thermodynamics of the reactions of dihydroorotate dehydrogenase (EC 1.3.99.11), NIST TECRDB

(S)-dihydroorotate(aq) + AP-NAD(aq) = orotate(aq) + AP-NADH(aq)
  Krakow G.; Vennesland B.; J. Biol. Chem.; 236 142 (1961). Method: spectrophotometry. Buffer: cysteine (0.0067 mol dm-3).
  - K' 0.035, T 293.15 K, pH 6.1, rating B
  - K' 0.093, T 293.15 K, pH 6.4, rating B
  - K' 0.189, T 293.15 K, pH 6.7, rating B
(S)-dihydroorotate(aq) + NAD(aq) = orotate(aq) + NADH(aq)
  Krakow G.; Vennesland B.; J. Biol. Chem.; 236 142 (1961). Method: spectrophotometry. Buffer: cysteine (0.0067 mol dm-3).
  - K' 0.00106, T 293.15 K, pH 6.4, rating B
  - K' 0.00224, T 293.15 K, pH 6.7, rating B
  - K' 0.00619, T 293.15 K, pH 7.2, rating B
  - K' 0.00042, T 293.15 K, pH 6.1, rating B